NAD(+) biosynthesis in Helicobacter pylori (strain DSM 105292 / G27)

Class: Cofactor biosynthesis

Sub-pathway: NAD(+) from deamido-NAD(+) (ammonia route)
Step 1 of 1: NH(3)-dependent NAD(+) synthetase, gene nadE (HPG27_311), UniProt B5ZA97, EC 6.3.1.5
  deamido-NAD(+) + NH4(+) + ATP = AMP + diphosphate + NAD(+) + H(+) [RHEA:21188]
  Evidence for the pathway: by sequence model
